mxc (ZFIN:ZDB-GENE-030721-7)
Organism: Danio rerio
Type: Gene Ontology causal activity model

Annotated activities:
- mxc acts causally upstream of or within response to exogenous dsRNA [PMID 19201835]
- mxc acts causally upstream of or within response to virus [PMID 17371995]